# cg0646 regulon

Organism: Corynebacterium glutamicum ATCC 13032
Source: CoryneRegNet 7

Repressed targets (10):
- cg0635: predicted, PMID 24480572
- cg0636: predicted, PMID 24480572
Operon starting at cg0640
  - cg0638: predicted, PMID 24480572
  - betB (cg0637): predicted, PMID 24480572
  - cg0639: predicted, PMID 24480572
  - fdxB (cg0640): predicted, PMID 24480572
Operon starting at cg0645
  - cg0642: predicted, PMID 24480572
  - fabG2 (cg0641): predicted, PMID 24480572
  - cg0644: predicted, PMID 24480572
  - cytP (cg0645): predicted, PMID 24480572
